Relations of Homo sapiens KIAA0408 in Comparative Toxicogenomics Database, through Pathway Commons
Pathway Commons computed the links between genes from records about chemicals. Many just mean that two genes share a chemical or a treatment in the cited papers.

KIAA0408 has its expression controlled by NOG [PMID 27188386]; TGFB1 [PMID 30165855].
KIAA0408 is affected by 17beta-estradiol [PMID 30165855]; 2,2',5,5'-tetrachlorobiphenyl [PMID 36804509]; acrylamide [PMID 32763439]; aflatoxin B1 [PMID 27153756]; all-trans-retinoic acid [PMID 23724009]; benzo[a]pyrene [PMID 22316170, 27901495]; dorsomorphin [PMID 27188386]; methylmercury chloride [PMID 23179753]; silicon dioxide [PMID 23806026]; trichostatin A [PMID 24935251]; valproic acid [PMID 23179753, 26272509, 27188386].